Caption: This was modified from the pathways presented in the KEGG database (http://www.genome.jp/kegg/). ANOVA was performed to assess the statistical significance of differences between samples (p-value < 0.05). Data are presented as mean values and error bars represent the standard deviation. Different letters represent the statistical significance of metabolite levels.
Paper: Free Radical Scavenging Activity and Comparative Metabolic Profiling of In Vitro Cultured and Field Grown Withania somnifera Roots. Kalaiselvi Senthil, et al. PLoS One. 2015;10(4):e0123360. PMC4397045, F2
Pathway figure: Free Radical Scavenging Activity and Comparative Metabolic Profiling of In Vitro Cultured and Field Grown Withania somnifera Roots
